MNXR185107: reaction in the MetaNetX namespace

Reaction: GDP (MNXM1103285) + H(+) (MNXM1) + Man-12-Man-Proteins (MNXM744192) = GDP-alpha-D-mannose (MNXM1104188) + O-D-MANNOSYL-PROTEIN (MNXM588346)
Mass and charge balanced.
Compounds:
- GDP (MNXM1103285; chebi:58189), C10H12N5O11P2, charge -3, SMILES NC1=NC2=C(N=CN2[C@@H]2O[C@H](COP(=O)([O-])OP(=O)([O-])[O-])[C@@H](O)[C@H]2O)C(=O)N1
- H(+) (MNXM1; mnx:PROTON), H, charge 1, SMILES [H+]
- Man-12-Man-Proteins (MNXM744192; seedM:cpd36233), C15H25NO12*3, charge 1, SMILES [*][NH2+][C@H](C([*])=O)C([*])O[C@H]1O[C@H](CO)[C@@H](O)[C@H](O)[C@@H]1O[C@H]1O[C@H](CO)[C@@H](O)[C@H](O)[C@@H]1O
- GDP-alpha-D-mannose (MNXM1104188; chebi:57527), C16H23N5O16P2, charge -2, SMILES NC1=NC2=C(N=CN2[C@@H]2O[C@H](COP(=O)([O-])OP(=O)([O-])O[C@H]3O[C@H](CO)[C@@H](O)[C@H](O)[C@@H]3O)[C@@H](O)[C@H]2O)C(=O)N1
- O-D-MANNOSYL-PROTEIN (MNXM588346; seedM:cpd27692), C9H15NO7*3, charge 1, SMILES [*][NH2+][C@H](C([*])=O)C([*])O[C@H]1O[C@H](CO)[C@@H](O)[C@H](O)[C@@H]1O

The same reaction in each source database:
- ModelSEED rxn43362: GDP-mannose + O-D-MANNOSYL-PROTEIN = GDP + Man-12-Man-Proteins
